Text mining of the figure suggests these Homo sapiens genes: DEPTOR, MLST8, PTEN, PDK1, TSC2, RHEB

Caption: PI3K/Akt/mTOR signaling cascade and its corresponding inhibitors. The PI3K/Akt/mTOR pathway is one of the most frequently altered pathways in cancer, and plays an important role in the regulation of cell growth, differentiation, proliferation, apoptosis and metastasis. Abnormal signal transduction in this pathway is closely related to the progression of cancer. Arrows indicate activation and bars indicate inhibition. The various inhibitors targeting PI3K/Akt/mTOR pathway proven to have inhibitory effects in ESCC.
Paper: PI3K/Akt/mTOR Signaling Pathway: Role in Esophageal Squamous Cell Carcinoma, Regulatory Mechanisms and Opportunities for Targeted Therapy. Qian Luo, et al. Front Oncol. 2022;12:852383. PMC8980269, F2
Pathway figure: PI3K/Akt/mTOR Signaling Pathway: Role in Esophageal Squamous Cell Carcinoma, Regulatory Mechanisms and Opportunities for Targeted Therapy
